Relations of Homo sapiens 2-ammonio-2-deoxy-D-glucopyranose 6-phosphate(1-) in HumanCyc, through Pathway Commons
These relations were computed from reaction records, so a cited paper may support only one of the underlying steps.

2-ammonio-2-deoxy-D-glucopyranose 6-phosphate(1-) is produced from 2-ammonio-2-deoxy-D-glucopyranose; ADP(3-).